Tetrahydrofolate interconversion in Escherichia fergusonii (strain ATCC 35469 / DSM 13698 / CCUG 18766 / IAM 14443 / JCM 21226 / LMG 7866 / NBRC 102419 / NCTC 12128 / CDC 0568-73)

Class: One-carbon metabolism

Member: Bifunctional protein FolD, gene folD (EFER_0571), UniProt B7LJI7, EC 1.5.1.5, 3.5.4.9
  (6R)-5,10-methylene-5,6,7,8-tetrahydrofolate + NADP(+) = (6R)-5,10-methenyltetrahydrofolate + NADPH [RHEA:22812]
  (6R)-5,10-methenyltetrahydrofolate + H2O = (6R)-10-formyltetrahydrofolate + H(+) [RHEA:23700]
  Evidence for the pathway: by sequence model
